exoenzyme C3, Clostridium botulinum
organism not stated, Comparative Toxicogenomics Database, MeSH C063007

Exoenzyme C3, Clostridium botulinum results in decreased activity of protein:
- RHOA (PMID 11839765)

Exoenzyme C3, Clostridium botulinum results in increased expression of mRNA:
- RHOB (PMID 23732113)
